Lipoprotein biosynthesis (diacylglyceryl transfer) in Lactiplantibacillus plantarum (strain ATCC BAA-793 / NCIMB 8826 / WCFS1) (Lactobacillus plantarum)

Class: Protein modification

Member: Phosphatidylglycerol--prolipoprotein diacylglyceryl transferase, gene lgt (lp_0755), UniProt Q88YK2, EC 2.5.1.145
  L-cysteinyl-[prolipoprotein] + a 1,2-diacyl-sn-glycero-3-phospho-(1'-sn-glycerol) = an S-1,2-diacyl-sn-glyceryl-L-cysteinyl-[prolipoprotein] + sn-glycerol 1-phosphate + H(+) [RHEA:56712]
  Location: Cell membrane; Multi-pass membrane protein
  Function: Catalyzes the transfer of the diacylglyceryl group from phosphatidylglycerol to the sulfhydryl group of the N-terminal cysteine of a prolipoprotein, the first step in the formation of mature lipoproteins.
  Evidence for the pathway: by sequence model
